CTP biosynthesis via de novo pathway in Chlamydia caviae (strain ATCC VR-813 / DSM 19441 / 03DC25 / GPIC) (Chlamydophila caviae)

Class: Pyrimidine metabolism

Sub-pathway: UDP from UMP (UMPK route)
Step 1 of 1: Uridylate kinase, gene pyrH (CCA_00044), UniProt Q824U5, EC 2.7.4.22
  UMP + ATP = UDP + ADP [RHEA:24400]
  Regulation: Inhibited by UTP.
  Location: Cytoplasm
  Evidence for the pathway: by sequence model

Sub-pathway: CTP from UDP
Step 2 of 2: CTP synthase, gene pyrG (CCA_00597), UniProt Q822T2, EC 6.3.4.2
  UTP + L-glutamine + ATP + H2O = CTP + L-glutamate + ADP + phosphate + 2 H(+) [RHEA:26426]
  L-glutamine + H2O = L-glutamate + NH4(+) [RHEA:15889]
  UTP + NH4(+) + ATP = CTP + ADP + phosphate + 2 H(+) [RHEA:16597]
  Regulation: Allosterically activated by GTP, when glutamine is the substrate; GTP has no effect on the reaction when ammonia is the substrate. The allosteric effector GTP functions by stabilizing the protein conformation that binds the tetrahedral intermediate(s) formed during glutamine hydrolysis. Inhibited by the product CTP, via allosteric rather than competitive inhibition.
  Function: Catalyzes the ATP-dependent amination of UTP to CTP with either L-glutamine or ammonia as the source of nitrogen. Regulates intracellular CTP levels through interactions with the four ribonucleotide triphosphates.
  Evidence for the pathway: by sequence model
